Avermectin A1b
KEGG compound C11968
Also called: Avermectin A1a, 25-de(1-methylpropyl)-25-(1-methylethyl)-

## Properties
  Formula: C48H72O14
  Exact mass: 872.4922
  Mol weight: 873.07

## Reactions
  Avermectin A1b monosaccharide + dTDP-L-oleandrose <=> Avermectin A1b + dTDP (R06499, EC 2.4.1.-)

## Pathways
  Biosynthesis of 12-, 14- and 16-membered macrolides (map00522)
  Metabolic pathways (map01100)
  Biosynthesis of secondary metabolites (map01110)

## Modules
  Avermectin biosynthesis, 2-methylbutanoyl-CoA/isobutyryl-CoA => 6,8a-Seco-6,8a-deoxy-5-oxoavermectin 1a/1b aglycone => avermectin A1a/B1a/A1b/B1b (M00777)

## Classification
  Lipids > PK  Polyketides > PK04 Macrolides and lactone polyketides

## Cross-references
  CAS: 65195-52-0
  PubChem: 14129
  ChEBI: 29525
  LIPIDMAPS: LMPK04000021
  NIKKAJI: J91.850D
